Pathway: L-arginine biosynthesis
Organism: Burkholderia pseudomallei (strain K96243)

Class: Amino-acid biosynthesis

Sub-pathway: L-arginine from L-ornithine and carbamoyl phosphate
Step 1 of 3: Ornithine carbamoyltransferase, gene argF (BPSL0869), UniProt Q63WM2, EC 2.1.3.3
  carbamoyl phosphate + L-ornithine = L-citrulline + phosphate + H(+) [RHEA:19513]
  Location: Cytoplasm
  Evidence for the pathway: by sequence model
Step 2 of 3: Argininosuccinate synthase, gene argG (BPSL1721), UniProt Q63U95, EC 6.3.4.5
  L-citrulline + L-aspartate + ATP = 2-(N(omega)-L-arginino)succinate + AMP + diphosphate + H(+) [RHEA:10932]
  Location: Cytoplasm
  Evidence for the pathway: by sequence model

Sub-pathway: L-ornithine and N-acetyl-L-glutamate from L-glutamate and N(2)-acetyl-L-ornithine (cyclic)
Step 1 of 1: Arginine biosynthesis bifunctional protein ArgJ, gene argJ (BPSL3015), UniProt Q63QK7, EC 2.3.1.35, 2.3.1.1
  N(2)-acetyl-L-ornithine + L-glutamate = N-acetyl-L-glutamate + L-ornithine [RHEA:15349]
  L-glutamate + acetyl-CoA = N-acetyl-L-glutamate + CoA + H(+) [RHEA:24292]
  Location: Cytoplasm
  Evidence for the pathway: by sequence model

Sub-pathway: N(2)-acetyl-L-ornithine from L-glutamate
Step 1 of 4: Arginine biosynthesis bifunctional protein ArgJ, gene argJ (BPSL3015), UniProt Q63QK7, EC 2.3.1.35, 2.3.1.1
  N(2)-acetyl-L-ornithine + L-glutamate = N-acetyl-L-glutamate + L-ornithine [RHEA:15349]
  L-glutamate + acetyl-CoA = N-acetyl-L-glutamate + CoA + H(+) [RHEA:24292]
  Location: Cytoplasm
  Evidence for the pathway: by sequence model
Step 2 of 4: Acetylglutamate kinase, gene argB (BPSL0200), UniProt Q63YI7, EC 2.7.2.8
  N-acetyl-L-glutamate + ATP = N-acetyl-L-glutamyl 5-phosphate + ADP [RHEA:14629]
  Location: Cytoplasm
  Function: Catalyzes the ATP-dependent phosphorylation of N-acetyl-L-glutamate.
  Evidence for the pathway: by sequence model
